Reaction: 20-COOH-10,11-dihydro-LTB4 (MNXM35482) [side 1] = 20-COOH-10,11-dihydro-LTB4 (MNXM35482) [side 2]
Mass and charge balanced. Transport between compartments.
Compounds:
- 20-COOH-10,11-dihydro-LTB4 (MNXM35482; chebi:175747), C20H32O6, charge 0, SMILES O=C(O)CCCC/C=C\C[C@H](O)CC/C=C/C=C\[C@H](O)CCCC(=O)O

The same reaction in each source database:
- BiGG: 20-COOH-10,11-dihydro-LTB4 [peroxisome] = 20-COOH-10,11-dihydro-LTB4 [cytosol]
- BiGG: 20-COOH-10,11-dihydro-LTB4 [mitochondrion] = 20-COOH-10,11-dihydro-LTB4 [cytosol]
- VMH: 20-COOH-10,11-dihydro-LTB4 [cytosol] => 20-COOH-10,11-dihydro-LTB4 [peroxisome]
- VMH: 20-COOH-10,11-dihydro-LTB4 [cytosol] => 20-COOH-10,11-dihydro-LTB4 [mitochondrion]

Names: HMR 1242; HMR 1243

Source identifiers: BiGG HMR_1242, BiGG HMR_1243, VMH HMR_1242, VMH HMR_1243
MetaNetX MNXR158404
